2,3-dihydroxyphenylpropionate 1,2-dioxygenase
KEGG ortholog K05713
Symbol: mhpB
EC: 1.13.11.16

Reactions catalysed
  3-(2,3-Dihydroxyphenyl)propanoate + Oxygen <=> 2-Hydroxy-6-oxonona-2,4-diene-1,9-dioate (R04376)
  trans-2,3-Dihydroxycinnamate + Oxygen <=> 2-Hydroxy-6-ketononatrienedioate (R06788)

Pathways
  Phenylalanine metabolism (map00360)
  Metabolic pathways (map01100)
  Microbial metabolism in diverse environments (map01120)
  Degradation of aromatic compounds (map01220)

Modules
  Trans-cinnamate degradation, trans-cinnamate => acetyl-CoA (M00545)

Functional classification
  Enzymes > 1. Oxidoreductases > 1.13  Acting on single donors with incorporation of molecular oxygen (oxygenases) > 1.13.11  With incorporation of two atoms of oxygen > 1.13.11.16  3-carboxyethylcatechol 2,3-dioxygenase
  Dioxygenases [br01602.html] > Dioxygenases in aromatic ring cleavage

Genes in model organisms
  Escherichia coli K-12 MG1655: mhpB

Cross-references
  GO: 0047070

References
  Ferrandez A et al. Genetic characterization and expression in heterologous hosts of the 3-(3-hydroxyphenyl)propionate catabolic pathway of Escherichia coli K-12. J Bacteriol 179:2573-81 (1997) PMID:9098055
